D-Alanine, D-Glutamine and D-glutamate metabolism in Cereibacter sphaeroides
Subsystem of Imam2011_RhodobacterSphaeroides_MetabolicNetwork (BioModels MODEL1106220000), a genome-scale metabolic model of Cereibacter sphaeroides. It holds 4 reactions and 3 genes.

1. branched chain amino acid: 2-keto-4-methylthiobutyrate aminotransferase (RXN0170)
   D-Alanine + 2-Oxoglutarate <=> Pyruvate + D-Glutamate  (cytosol)
   Genes: RSP_1768 or RSP_3455

2. branched chain amino acid: 2-keto-4-methylthiobutyrate aminotransferase (RXN0172)
   D-Phenylalanine + 2-Oxoglutarate <=> Phenylpyruvate + D-Glutamate  (cytosol)
   Genes: RSP_1768 or RSP_3455

3. glutamate racemase (RXN0173)
   L-Glutamate <=> D-Glutamate  (cytosol)
   Genes: RSP_2947

4. branched chain amino acid: 2-keto-4-methylthiobutyrate aminotransferase (RXN0171)
   D-Aspartate + D-4-Hydroxy-2-oxoglutarate <=> Oxaloacetate + L-erythro-4-Hydroxyglutamate + H  (cytosol)
   Genes: RSP_1768 or RSP_3455

Genes: RSP_1768, RSP_3455, RSP_2947